SynGO synapse annotation of Pls3
GO-CAM causal activity model. Organism: Mus musculus.
Rationale: This works utilizes the transgenic expression of human plastin 3 on a genetic background that is knock out for the SMN protein. The SMN is responsible for spinal muscular atrophy which sees early death and an associated disruption in the organization of the neuromuscular junction. This disrupts the size of the presynaptic terminal vesicle cluster and active zone (Figures 9A-H); leads to a EM quantified disruption of docked vesicles (10 A and B); and in transmitter release based on quantal content and ready releasable pool size (11A-C). All of these synaptic disruptions a rescued by the expression of recombinant expressed human plastin). These disruption in synaptic parameters are all rescued by the plastin 3 overexpression to supporting a significance for synaptic function.. Experimental description: Fig.9: "PLS3V5 effects on presynaptic vesicle content, AZ number and F-actin caging of mixed50 SMA mice." Fig.10: "Electron micrographs of NMJs showing restored docked or fused SVs in PLS3V5 mixed50 SMA mice."

Annotated activities:
1. activity of Pls3 [PMID 23263861]
   part of: regulation of synaptic vesicle cycle (occurs in neuromuscular junction) [PMID 23263861]

Gene products: Pls3